A KEGG ortholog group

Functional classification
* KEGG Orthology (KO) > Brite Hierarchies > Protein families: signaling and cellular processes > Transporters
* Transporters > Other transporters > Pores ion channels

Name of this ortholog: biopolymer transport protein ExbD
KEGG ortholog K03559
Symbol: exbD

Genes in model organisms
* Escherichia coli K-12 MG1655: exbD
* Pseudomonas aeruginosa PAO1: exbD1, exbD2, PA2982
* Synechocystis sp. PCC 6803: sll1405, slr0678

Cross-references
* COG: COG0848
* TC: 1.A.30.2.1

References
* Eick-Helmerich K and Braun V. Import of biopolymers into Escherichia coli: nucleotide sequences of the exbB and exbD genes are homologous to those of the tolQ and tolR genes, respectively. J Bacteriol 171:5117-26 (1989) PMID:2670903
